Gbem_0803 regulon
Geobacter uraniumreducens Rf4, RegPrecise 3

Regulator family: GntR/MocR
Regulator locus tag: Gura_2450
Regulog: Gbem_0803 - Desulfuromonadales
Regulator type: Transcription factor
Size: 3 genes in 1 operons
Method: comparative genomics reconstruction; positions are relative to the first gene's start codon

Regulated operons:
- Geob_2471-Gura_2448-Gura_2447. Site: TACAGTTT-(17)-AACAGTCT-(12)-AACTGTTA at -170 (score 11.9). Genes: Geob_2471 (Gura_2449): alkylhydroperoxidase like protein, AhpD family; Gura_2448: MFS transporter; Gura_2447: hypothetical protein.
